Pathway: L-valine biosynthesis
Organism: Escherichia coli O6:K15:H31 (strain 536 / UPEC)

Class: Amino-acid biosynthesis

Sub-pathway: L-valine from pyruvate
Step 2 of 4: Ketol-acid reductoisomerase (NADP(+)), gene ilvC (ECP_3967), UniProt Q0TAU6, EC 1.1.1.86
  (2R)-2,3-dihydroxy-3-methylbutanoate + NADP(+) = (2S)-2-acetolactate + NADPH + H(+) [RHEA:22068]
  (2R,3R)-2,3-dihydroxy-3-methylpentanoate + NADP(+) = (S)-2-ethyl-2-hydroxy-3-oxobutanoate + NADPH + H(+) [RHEA:13493]
  Cofactors: Mg(2+)
  Evidence for the pathway: by sequence model
Step 3 of 4: Dihydroxy-acid dehydratase, gene ilvD (ECP_3964), UniProt Q0TAU9, EC 4.2.1.9
  (2R)-2,3-dihydroxy-3-methylbutanoate => 3-methyl-2-oxobutanoate + H2O [RHEA:24809]
  (2R,3R)-2,3-dihydroxy-3-methylpentanoate => (S)-3-methyl-2-oxopentanoate + H2O [RHEA:27694]
  Cofactors: [2Fe-2S] cluster, Mg(2+)
  Evidence for the pathway: by sequence model
